Organism: Bos taurus
Type: enzyme
General function: Involved in heme binding
Specific function: Critical component of the membrane-bound oxidase of phagocytes that generates superoxide. Associates with NOX3 to form a functional NADPH oxidase constitutively generating superoxide.

Associated metabolites
NADP; Iron; Heme

Protein: Cytochrome b-245 light chain (gene CYBA, UniProt O46521, BMDBP00047)